ZC3H7A protein (gene ZC3H7A, UniProt A7Z062, BMDBP02301)

Organism: Bos taurus
Type: enzyme
General function: Involved in nucleic acid binding

Associated metabolites
Zinc